Possible Homo sapiens genes, matched automatically to the figure's text: SOAT1, STAT1, STAT2, STAT3, STAT4, STAT6, STAT5A, STAT5B, JAK1, JAK2, JAK3, TYK2, ERVK-8, ERVK-10, ERVK-9, ERVK-21, ERVK-18, ERVK-25, ERVK-24, ERVK-19, CXCL10, CXCL11, CXCL12, CXCL13, CXCL14, CXCL9, PF4, CXCL1, CXCL2, CXCL3, CXCL5, CXCL6, CXCL8, PPBP, C3, ERVK-3, C5, C6, C7, C8A, C8B, C8G, C9, ASPRV1, SPINK5, IK, DYRK3, FGA, FGB, FGG

Caption: A model of progressive thromboinflammation in primary APS. While complement, coagulation and neutrophil activation are already evident in high-risk, ‘triple-positive’, laboratory APS (NoAPS), clinical subtypes of APS, OAPS, TAPS but particularly microvascular/catastrophic APS (MAPS), are characterized by severe thromboinflammation involving activation of intracellular signaling pathways, vesicular trafficking, protein phosphorylation, tissue inflammation and extracellular matrix organization
Paper: A proteomic map of thromboinflammatory signatures in antiphospholipid syndrome: results from antiphospholipid syndrome alliance for clinical trials and international networking (APS ACTION) registry. Alexander Pine, et al. Front Immunol. 2025 Oct 16;16(NA). PMC12571811, F5
Pathway figure: Progressive thromboinflammation in primary APS
